Pentose phosphate pathway in Sus scrofa (Pig)

Class: Carbohydrate degradation

Sub-pathway: D-ribose 5-phosphate from D-ribulose 5-phosphate (non-oxidative stage)
Step 1 of 1: Ribose-5-phosphate isomerase, gene RPIA, UniProt A2TLM1, EC 5.3.1.6
  aldehydo-D-ribose 5-phosphate = D-ribulose 5-phosphate [RHEA:14657]
  Evidence for the pathway: by similarity

Sub-pathway: D-glyceraldehyde 3-phosphate and beta-D-fructose 6-phosphate from D-ribose 5-phosphate and D-xylulose 5-phosphate (non-oxidative stage)
Step 2 of 3: Transaldolase, gene TALDO1, UniProt Q29593, EC 2.2.1.2
  D-sedoheptulose 7-phosphate + D-glyceraldehyde 3-phosphate <=> D-erythrose 4-phosphate + beta-D-fructose 6-phosphate [RHEA:17053]
  Location: Nucleus. Cytoplasm
  Function: Catalyzes the rate-limiting step of the non-oxidative phase in the pentose phosphate pathway. Catalyzes the reversible conversion of sedoheptulose-7-phosphate and D-glyceraldehyde 3-phosphate into erythrose-4-phosphate and beta-D-fructose 6-phosphate.
  Evidence for the pathway: by similarity

Sub-pathway: D-ribulose 5-phosphate from D-glucose 6-phosphate (oxidative stage)
Step 3 of 3: 6-phosphogluconate dehydrogenase, decarboxylating, gene PGD, UniProt P14332, EC 1.1.1.44
  6-phospho-D-gluconate + NADP(+) => D-ribulose 5-phosphate + CO2 + NADPH [RHEA:10116]
  Location: Cytoplasm
